Organism: Homo sapiens
Source: CollecTRI2
Regulator class: DNA-binding transcription factor
Content: signed links from curated resources and from text mining of abstracts (ExTRI2); counts in brackets are statements of an increase or a decrease

Activated targets (16):
- ATP6V0E1 (ATPase H+ transporting V0 subunit e1): TRRUST, SIGNOR (3 up, 0 down); PMID 21132541
- CFB (complement factor B): TRRUST, SIGNOR (3 up, 0 down); PMID 21132541
- CSF3 (colony stimulating factor 3): ExTRI2; PMID 31836387
- FGF18 (fibroblast growth factor 18): ExTRI2; PMID 36542062
- IL6 (interleukin 6): ExTRI2; PMID 31836387
- MAPKAPK3 (MAPK activated protein kinase 3): TRRUST, SIGNOR (3 up, 0 down); PMID 21132541
- MEG3 (maternally expressed 3): ExTRI2; PMID 37865350
- MX1 (MX dynamin like GTPase 1): TRRUST, SIGNOR (3 up, 0 down); PMID 21132541
- MYC (MYC proto-oncogene, bHLH transcription factor): ExTRI2; PMID 31747605
- PPARG (peroxisome proliferator activated receptor gamma): ExTRI2; PMID 19948881
- PRG4 (proteoglycan 4): ExTRI2 (5 up, 0 down); PMID 33712729, 36435829
- RFC2 (replication factor C subunit 2): ExTRI2; PMID 37821801
- SLTM (SAFB like transcription modulator): ExTRI2 (4 up, 0 down); PMID 32843066, 37996058
- TGFBR3 (transforming growth factor beta receptor 3): TRRUST, SIGNOR (3 up, 0 down); PMID 21132541
- TOP1MT (DNA topoisomerase I mitochondrial): ExTRI2; PMID 35773668
- WIF1 (Wnt inhibitory factor 1): ExTRI2; PMID 36435829

Repressed targets (11):
- CCN2 (cellular communication network factor 2): ExTRI2; PMID 36435829
- DGKG (diacylglycerol kinase gamma): TRRUST, SIGNOR (3 up, 4 down); PMID 21132541
- LGALS3BP (galectin 3 binding protein): TRRUST, SIGNOR (0 up, 4 down); PMID 21132541
- LY96 (lymphocyte antigen 96): TRRUST, SIGNOR (0 up, 4 down); PMID 21132541
- NOS3 (nitric oxide synthase 3): ExTRI2; PMID 36738369
- RASGRP3 (RAS guanyl releasing protein 3): TRRUST, SIGNOR (0 up, 4 down); PMID 21132541
- RDX (radixin): TRRUST, SIGNOR (0 up, 4 down); PMID 21132541
- RELA (RELA proto-oncogene, NF-kB subunit): ExTRI2; PMID 26978739
- STAT1 (signal transducer and activator of transcription 1): TRRUST, SIGNOR (0 up, 4 down); PMID 21132541
- TNF (tumor necrosis factor): ExTRI2; PMID 26978739
- TNFRSF11B (TNF receptor superfamily member 11b): TRRUST, SIGNOR (0 up, 4 down); PMID 21132541

Targets with no sign in the literature, given a positive sign by the database's default rules (3):
- FN1 (fibronectin 1): ExTRI2; PMID 33876672
- AR (androgen receptor): ExTRI2; PMID 35550030
- MIR204 (microRNA 204): ExTRI2; PMID 35662106

Regulator: CREB5 (cAMP responsive element binding protein 5)
